MNXR134434: citrate:N6-acetyl-N6-hydroxy-L-lysine ligase (ADP-forming)

Reaction: Aerobactin (MNXM1101940) + 4 ADP (MNXM40333) = citrate (MNXM1107752) + 2 N(6)-acetyl-N(6)-hydroxy-L-lysine (MNXM2135) + 4 ATP (MNXM3) + 2 H2O (WATER)
Not balanced or not checked.
Compounds:
- Aerobactin (MNXM1101940; seedM:cpd03294), C22H33FeN4O13, charge -3, SMILES CC(=O)N(O)CCCC[C@H](NC(=O)CC(O)(CC(=O)N[C@@H](CCCCN(O)C(C)=O)C(=O)[O-])C(=O)[O-])C(=O)[O-].[Fe]
- ADP (MNXM40333; chebi:456216), C10H12N5O10P2, charge -3, SMILES NC1=NC=NC2=C1N=CN2[C@@H]1O[C@H](COP(=O)([O-])OP(=O)([O-])[O-])[C@@H](O)[C@H]1O
- citrate (MNXM1107752; chebi:16947), C6H5O7, charge -3, SMILES O=C([O-])CC(O)(CC(=O)[O-])C(=O)[O-]
- N(6)-acetyl-N(6)-hydroxy-L-lysine (MNXM2135; chebi:58122), C8H16N2O4, charge 0, SMILES CC(=O)N(O)CCCC[C@H]([NH3+])C(=O)[O-]
- ATP (MNXM3; chebi:30616), C10H12N5O13P3, charge -4, SMILES NC1=NC=NC2=C1N=CN2[C@@H]1O[C@H](COP(=O)([O-])OP(=O)([O-])OP(=O)([O-])[O-])[C@@H](O)[C@H]1O
- H2O (WATER; mnx:WATER), H2O, charge 0, SMILES [H]O[H]
EC numbers: 6.3.2.27 (Transferred entry: 6.3.2.38 and 6.3.2.39)

The same reaction in each source database:
- ModelSEED rxn03028 (citrate:N6-acetyl-N6-hydroxy-L-lysine ligase (ADP-forming)): 2 H2O + 4 ATP + Citrate + 2 N6-Acetyl-N6-hydroxylysine = 4 ADP + Aerobactin
